FYTTD1: innate immunity interactions
Curated in InnateDB. Organism: Homo sapiens.

RNF2 (RING1B) physically associates with FYTTD1 (physical association). anti bait coimmunoprecipitation, epithelial cell, prostate gland, PMID 24457600